Data on one enzyme class from the literature (BRENDA) (part 10 of 10)
Reaction: The enzyme cleaves the von Willebrand factor at bond Tyr842-/-Met843 within the A2 domain
Natural substrates and products in Mus musculus: von Willebrand factor + H2O -> ? [Chauhan 2008a, Chung 2008, Laje 2009, Banno 2009, Lerolle 2009]; important role for ADAMTS13 in preventing excessive spontaneous Weibel-Palade body secretion, and in the regulation of leukocyte adhesion and extravasation during inflammation [Chauhan 2008b]; von Willebrand factor + H2O -> von Willebrand factor fragments (ADAMTS13 cleaves von Willebrand factor to smaller less-active forms) [Zhao 2009]; von Willebrand factor + H2O -> ? (von Willebrand factor is also susceptible to cleavage by ADAMTS13 when incorporated in a thrombus) [Rayes 2010]; von Willebrand factor + H2O -> von Willebrand factor 140-kD fragment + von Willebrand factor 176-kD fragment (ADAMTS13 cleaves von Willebrand factor at the Tyr1605-Met1606 bond within the central A2 domain) [Varadi 2009]
Substrates and products in Mus musculus: assay on the fluorogenic substrate FRETS-vWF73 [Laje 2009]; von Willebrand factor + H2O -> ? (substrate of human origin) [Laje 2009]; FRET-VWF73 + H2O -> ? (fluorogenic von Willebrand factor-derived peptide substrate. The distal C-terminal domains of ADAMTS13 are not necessary for the cleavage of the VWF73-based peptide substrate) [Banno 2009]; GST-VWF73 + H2O -> ? (labeled von Willebrand factor-derived peptide substrate. The distal C-terminal domains of ADAMTS13 are not necessary for the cleavage of the VWF73-based peptide substrate) [Banno 2009]; von Willebrand factor + H2O -> ? (specific cleavage of ultra-large von Willebrand factor multimers) [Banno 2009]; von Willebrand factor + H2O -> ? [Rayes 2010]; no activity in von Willebrand factor-deficient or ADAMTS13-deficient mice with the recombinant substrate of human origin. Differences in susceptibility to cleavage of recombinant von Willebrand factor by different species need to be considered when interpreting the physiology of human recombinant von Willebrand factor from results of tests in animal models [Varadi 2009]; von Willebrand factor + H2O -> von Willebrand factor 140-kD fragment + von Willebrand factor 176-kD fragment (ADAMTS13 cleaves von Willebrand factor at the Tyr1605-Met1606 bond within the central A2 domain. The wild-type mouse ADAMTS13 shows no activity with the recombinant human substrate in vitro, comparison to other mammal enzymes, overview) [Varadi 2009]
Metals and ions in Mus musculus: Ba2+ (activates) [Laje 2009, Varadi 2009]; Ca2+ (activates) [Laje 2009]
Inhibitors (-) in Mus musculus: EDTA [Bruno 2005]; plasma from patients with thrombotic thrombocytopenic purpurea [Bruno 2005]; ADAMTS-13 activity is evaluated in a model of sepsis induced by cecum ligature and puncture in wild-type and Vwf-/- mice. In wild-type mice, cecum ligature and puncture-induced sepsis elicits a significant ADAMTS-13 decrease, and a strong negative correlation exists between von Willebrand factor, VWF, and ADAMTS-13. In Vwf-/- mice, cecum ligature and puncture also induces severe sepsis, but ADAMTS-13 is not significantly diminished [Lerolle 2009]
Specific activity in Mus musculus: determination of ADAMTS13 antigen and proteolytic activity in murine plasma, overview [Laje 2009]
Function in Mus musculus: genetic or acquired deficiency of plasma ADAMTS13 activity leads to a potentially fatal syndrome, thrombotic thrombocytopenic purpura, TTP [Laje 2009]; physiological function (ADAMTS13 is a multidomain protease that limits platelet thrombogenesis through the cleavage of von Willebrand factor and contributes to inhibition of platelet aggregation. Accelerated thrombus growth occurs in truncated mutant Adamts13S/S mice compared with wild-type full-length Adamts13L/L mice, indicating that the distal C-terminally truncated form of mouse ADAMTS13 has significantly reduced activity in vivo) [Banno 2009]; infusion of a high dose of recombinant human ADAMTS13 into a wild-type mouse immediately before reperfusion reduces infarct volume and improves functional outcome without producing cerebral hemorrhage. Recombinant ADAMTS13 does not enhance bleeding in a hemorrhagic stroke model [Zhao 2009]; physiological function (ADAMTS13 negatively regulates both thrombosis and inflammation. ADAMTS13 deficiency results in larger infarctions after focal cerebral ischemia in mice, but only in mice that have von Willebrand factor) [Zhao 2009]; ADAMTS13 deficiency results in more and larger circulating platelet aggregates of von Willebrand factor mutants mVWF/R1306Q and mVWF/V1316M, whereas the full multimer range remains present in the mutant mice. The gain-of-function mutations of the von Willebrand factor leads to the Von Willebrand disease-type 2B, VWD-type 2B, resulting in enhanced platelet binding. Clinical manifestations include increased bleeding tendency, loss of large multimers, thrombocytopenia, and circulating platelet aggregates. The VWD-type 2B phenotype depends on the mutations and ADAMTS13, establishment of a mouse model, overview [Rayes 2010]; ADAMTS-13 activity is evaluated in a model of sepsis induced by cecum ligature and puncture in wild-type and Vwf-/- mice. In wild-type mice, cecum ligature and puncture-induced sepsis elicits a significant ADAMTS-13 decrease, and a strong negative correlation exists between von Willebrand factor, VWF, and ADAMTS-13. In Vwf-/- mice, cecum ligature and puncture also induces severe sepsis, but ADAMTS-13 is not significantly diminished [Lerolle 2009]; physiological function (antithrombotic properties of ADAMTS-13, complete ADAMTS-13 deficiency promotes thrombus formation and embolization in activated murine microvenule endothelium) [Lerolle 2009]; metabolism (cyclophilin B knock-out mice have reduced ADAMTS13 levels) [Hershko 2012]
Localisation in Mus musculus: extracellular [Laje 2009, Zhao 2009, Rayes 2010, Varadi 2009, Lerolle 2009]; extracellular (secreted enzyme) [Banno 2009]
Source tissue in Mus musculus: liver (high expression of ADAMTS-13) [Bruno 2005]; lung (medium expression of ADAMTS-13) [Bruno 2005]; activity is undetectable in heart, brain, kidney and testis [Bruno 2005]; skeletal muscle (low expression of ADAMTS-13) [Bruno 2005]; spleen (medium expression of ADAMTS-13) [Bruno 2005]; blood plasma [Chauhan 2008a, Chung 2008]; plasma [Laje 2009, Banno 2009, Zhao 2009, Rayes 2010, Varadi 2009, Lerolle 2009]; liver (primary site of ADAMTS13 synthesis, the enzyme is secreted) [Banno 2009]
Variants in Mus musculus: plasma ADAMTS13 proteolytic activity on average can be restored in Adamts13-/- mice to approximately 25% of wild-type level by autologous transplantation of hematopoietic progenitor cells transduced ex vivo with a self-inactivating lentiviral vector encoding a full-length murine Adamts13 and an enhanced GFP reporter gene [Laje 2009]; generation of a congenic mouse model expressing the C-terminally truncated form of ADAMTS13 on 129/Sv genetic background, presence of IAP insertion in the Adamts13 gene of the congenic Adamts13S/S mice by PCR, and detection an IAP chimeric transcript by Northern blotting of RNA from liver, overview. The distal C-terminally truncated form of mouseADAMTS13 does not completely lose the activity. In vivo thrombus growth is accelerated in Adamts13S/S mice, overview [Banno 2009]
pH optimum in Mus musculus: 7.5-8 (assay at) [Laje 2009]; 8 (assay at) [Varadi 2009]
Temperature optimum in Mus musculus: 37 °C (assay at) [Laje 2009, Varadi 2009]
Cloning in Mus musculus: expression of the murine Adamts-13 cDNA in HEK 293 cells [Bruno 2005]; gene Adamts13, DNA and amino acid sequence determination, construction of self-inactivated lentiviral vector, and expression of functional His-tagged ADAMTS13 cDNA in COS-7 cells [Laje 2009]; gene Adamts13, DNA and amino acid sequence determination and analysis, expression of truncated ADAMTS13 in 129/Sv transgenic mice [Banno 2009]; expression of wild-type and mutant enzyme forms in HEK-293 cells and CHO cells [Zhao 2009]; expression in HEK-293 cell [Hershko 2012]
Application in Mus musculus: medicine (ADAMTS13 deficiency leads to the fatal disorder thrombotic thrombocytopenic purpura. Cyclosporin A, an inhibitor of cyclophilin B, reduces the secretion of ADAMTS13 and leads to conformational changes in the protein resulting in diminished ADAMTS13 proteolytic activity. Cyclophilin B and ADAMTS13 show a direct, functional interaction) [Hershko 2012]
Natural substrates and products in Rattus norvegicus: von Willebrand factor + H2O -> ? [Niiya 2006]; von Willebrand factor + H2O -> von Willebrand factor 140-kD fragment + von Willebrand factor 176-kD fragment (ADAMTS13 cleaves von Willebrand factor at the Tyr1605-Met1606 bond within the central A2 domain) [Varadi 2009]
Substrates and products in Rattus norvegicus: fluorescent resonance energy transfer-von Willebrand factor 73 + H2O -> ? [Niiya 2006]; differences in susceptibility to cleavage of recombinant von Willebrand factor by different species need to be considered when interpreting the physiology of human recombinant von Willebrand factor from results of tests in animal models [Varadi 2009]; von Willebrand factor + H2O -> von Willebrand factor 140-kD fragment + von Willebrand factor 176-kD fragment (ADAMTS13 cleaves von Willebrand factor at the Tyr1605-Met1606 bond within the central A2 domain. The rat ADAMTS13 shows no activity with the recombinant human substrate in vitro, comparison to other mammal enzymes, overview) [Varadi 2009]
Metals and ions in Rattus norvegicus: Ba2+ (activates) [Varadi 2009]
Activators (+) in Rattus norvegicus: CCl4 at concentration of 6.5 mM does not directly enhance the activity of ADAMTS-13 [Niiya 2006]
Inhibitors (-) in Rattus norvegicus: EDTA (complete inhibition at 10 mM) [Niiya 2006]; CCl4 at concentration of 6.5 mM does not directly inhibit the activity of ADAMTS-13 [Niiya 2006]
Localisation in Rattus norvegicus: extracellular [Varadi 2009]
Source tissue in Rattus norvegicus: hepatic stellate cell [Niiya 2006]; hepatic stellate cell (the dramatically increased ADAMTS-13 protein and proteolytic activity in the activated hepatic stellate cells in vitro and in vivo may be important part of functions of activated hepatic stellate cells, perhaps by modulating the processes of liver regeneration or formation of liver fibrosis after various insults) [Niiya 2006]; plasma [Varadi 2009]
Molecular weight in Rattus norvegicus: 195000 Da (SDS-PAGE) [Niiya 2006]
pH optimum in Rattus norvegicus: 8 (assay at) [Varadi 2009]
Temperature optimum in Rattus norvegicus: 37 °C (assay at) [Varadi 2009]
Natural substrates and products in Canis lupus familiaris: von Willebrand factor + H2O -> von Willebrand factor 140-kD fragment + von Willebrand factor 176-kD fragment (ADAMTS13 cleaves von Willebrand factor at the Tyr1605-Met1606 bond within the central A2 domain) [Varadi 2009]
Substrates and products in Canis lupus familiaris: differences in susceptibility to cleavage of recombinant von Willebrand factor by different species need to be considered when interpreting the physiology of human recombinant von Willebrand factor from results of tests in animal models [Varadi 2009]; von Willebrand factor + H2O -> von Willebrand factor 140-kD fragment + von Willebrand factor 176-kD fragment (ADAMTS13 cleaves von Willebrand factor at the Tyr1605-Met1606 bond within the central A2 domain. Very low activity with recombinant human substrate in vitro, comparison to other mammal enzymes, overview) [Varadi 2009]
Metals and ions in Canis lupus familiaris: Ba2+ (activates) [Varadi 2009]
Localisation in Canis lupus familiaris: extracellular [Varadi 2009]
Source tissue in Canis lupus familiaris: plasma [Varadi 2009]
pH optimum in Canis lupus familiaris: 8 (assay at) [Varadi 2009]
Temperature optimum in Canis lupus familiaris: 37 °C (assay at) [Varadi 2009]
Natural substrates and products in Cavia porcellus: von Willebrand factor + H2O -> von Willebrand factor 140-kD fragment + von Willebrand factor 176-kD fragment (ADAMTS13 cleaves von Willebrand factor at the Tyr1605-Met1606 bond within the central A2 domain) [Varadi 2009]
Substrates and products in Cavia porcellus: differences in susceptibility to cleavage of recombinant von Willebrand factor by different species need to be considered when interpreting the physiology of human recombinant von Willebrand factor from results of tests in animal models [Varadi 2009]; von Willebrand factor + H2O -> von Willebrand factor 140-kD fragment + von Willebrand factor 176-kD fragment (ADAMTS13 cleaves von Willebrand factor at the Tyr1605-Met1606 bond within the central A2 domain. The guinea pig ADAMTS13 shows no activity with the recombinant human substrate in vitro, comparison to other mammal enzymes, overview) [Varadi 2009]
Metals and ions in Cavia porcellus: Ba2+ (activates) [Varadi 2009]
Localisation in Cavia porcellus: extracellular [Varadi 2009]
Source tissue in Cavia porcellus: plasma [Varadi 2009]
pH optimum in Cavia porcellus: 8 (assay at) [Varadi 2009]
Temperature optimum in Cavia porcellus: 37 °C (assay at) [Varadi 2009]
Natural substrates and products in Macaca fascicularis: von Willebrand factor + H2O -> von Willebrand factor 140-kD fragment + von Willebrand factor 176-kD fragment (ADAMTS13 cleaves von Willebrand factor at the Tyr1605-Met1606 bond within the central A2 domain) [Varadi 2009]
Substrates and products in Macaca fascicularis: differences in susceptibility to cleavage of recombinant von Willebrand factor by different species need to be considered when interpreting the physiology of human recombinant von Willebrand factor from results of tests in animal models [Varadi 2009]; von Willebrand factor + H2O -> von Willebrand factor 140-kD fragment + von Willebrand factor 176-kD fragment (ADAMTS13 cleaves von Willebrand factor at the Tyr1605-Met1606 bond within the central A2 domain. Activity with the recombinant human substrate in vitro, comparison to other mammal enzymes, overview) [Varadi 2009]
Metals and ions in Macaca fascicularis: Ba2+ (activates) [Varadi 2009]
Localisation in Macaca fascicularis: extracellular [Varadi 2009]
Source tissue in Macaca fascicularis: plasma [Varadi 2009]
pH optimum in Macaca fascicularis: 8 (assay at) [Varadi 2009]
Temperature optimum in Macaca fascicularis: 37 °C (assay at) [Varadi 2009]
Natural substrates and products in Oryctolagus cuniculus: von Willebrand factor + H2O -> von Willebrand factor 140-kD fragment + von Willebrand factor 176-kD fragment (ADAMTS13 cleaves von Willebrand factor at the Tyr1605-Met1606 bond within the central A2 domain) [Varadi 2009]
Substrates and products in Oryctolagus cuniculus: differences in susceptibility to cleavage of recombinant von Willebrand factor by different species need to be considered when interpreting the physiology of human recombinant von Willebrand factor from results of tests in animal models [Varadi 2009]; von Willebrand factor + H2O -> von Willebrand factor 140-kD fragment + von Willebrand factor 176-kD fragment (ADAMTS13 cleaves von Willebrand factor at the Tyr1605-Met1606 bond within the central A2 domain. The rabbit ADAMTS13 shows activity similar to the human ADAMTS13 with the recombinant human substrate in vitro, comparison to other mammal enzymes, overview) [Varadi 2009]
Metals and ions in Oryctolagus cuniculus: Ba2+ (activates) [Varadi 2009]
Localisation in Oryctolagus cuniculus: extracellular [Varadi 2009]
Source tissue in Oryctolagus cuniculus: plasma [Varadi 2009]
pH optimum in Oryctolagus cuniculus: 8 (assay at) [Varadi 2009]
Temperature optimum in Oryctolagus cuniculus: 37 °C (assay at) [Varadi 2009]
Natural substrates and products in Sus scrofa: von Willebrand factor + H2O -> von Willebrand factor 140-kD fragment + von Willebrand factor 176-kD fragment (ADAMTS13 cleaves von Willebrand factor at the Tyr1605-Met1606 bond within the central A2 domain) [Varadi 2009]
Substrates and products in Sus scrofa: differences in susceptibility to cleavage of recombinant von Willebrand factor by different species need to be considered when interpreting the physiology of human recombinant von Willebrand factor from results of tests in animal models [Varadi 2009]; von Willebrand factor + H2O -> von Willebrand factor 140-kD fragment + von Willebrand factor 176-kD fragment (ADAMTS13 cleaves von Willebrand factor at the Tyr1605-Met1606 bond within the central A2 domain. Very low activity with recombinant human substrate in vitro, comparison to other mammal enzymes, overview) [Varadi 2009]
Metals and ions in Sus scrofa: Ba2+ (activates) [Varadi 2009]
Localisation in Sus scrofa: extracellular [Varadi 2009]
Source tissue in Sus scrofa: plasma [Varadi 2009]
pH optimum in Sus scrofa: 8 (assay at) [Varadi 2009]
Temperature optimum in Sus scrofa: 37 °C (assay at) [Varadi 2009]

Enzyme: EC 3.4.24.87: ADAMTS13 endopeptidase.
Protein in Mus musculus: BALB/c [Bruno 2005]; studied in [Chauhan 2008a, Chung 2008, Rayes 2010]; Adamts13 (Q769J6) [Chauhan 2008b, Hershko 2012]; gene Adamts13 [Laje 2009]; 129/Sv mice [Banno 2009]; C57BL/6J mice [Zhao 2009]; wild-type strain C57BL/6J mice, the isogenic von Willebrand factor-deficient strain 129x1/SvJ, and the ADAMTS13-deficient gene knock-out strain CAST/EiJ [Varadi 2009]; C57BL/6 mice [Lerolle 2009]
Names used in Mus musculus: ADAMTS13 [Chauhan 2008a, Chung 2008, Chauhan 2008b, Laje 2009, Banno 2009, Varadi 2009]; a disintegrin-like and metalloprotease with thrombospondin type I repeats 13 [Chauhan 2008b]; ADAMTS13 (i.e. a disintegrin-like and metalloprotease with trombospondin type-1 repeats 13) [Zhao 2009]; von Willebrand factor-cleaving protease [Zhao 2009]; ADAMTS13 (i.e. a disintegrin and metalloprotease with thrombospondin domain 13) [Rayes 2010]; plasma metalloprotease ADAMTS13 [Varadi 2009]; ADAMTS-13 [Lerolle 2009]
Protein in Rattus norvegicus: studied in [Niiya 2006]; Sprague-Dawley rats [Varadi 2009]
Names used in Rattus norvegicus: a disintegrin and metalloprotease with thrombospondin-13 [Niiya 2006]; ADAMTS-13 [Niiya 2006]; ADAMTS13 [Varadi 2009]; plasma metalloprotease ADAMTS13 [Varadi 2009]
Protein in Canis lupus familiaris: beagle dogs [Varadi 2009]
Names used in Canis lupus familiaris: ADAMTS13 [Varadi 2009]; plasma metalloprotease ADAMTS13 [Varadi 2009]
Protein in Cavia porcellus: Dunkin Hartley guinea pigs [Varadi 2009]
Names used in Cavia porcellus: ADAMTS13 [Varadi 2009]; plasma metalloprotease ADAMTS13 [Varadi 2009]
Protein in Macaca fascicularis: cynomolgus monkey [Varadi 2009]
Names used in Macaca fascicularis: ADAMTS13 [Varadi 2009]; plasma metalloprotease ADAMTS13 [Varadi 2009]
Protein in Oryctolagus cuniculus: New Zealand white rabbits [Varadi 2009]
Names used in Oryctolagus cuniculus: ADAMTS13 [Varadi 2009]; plasma metalloprotease ADAMTS13 [Varadi 2009]
Protein in Sus scrofa: Yorkshire strain [Varadi 2009]
Names used in Sus scrofa: ADAMTS13 [Varadi 2009]; plasma metalloprotease ADAMTS13 [Varadi 2009]
Protein in Mus musculus BALB/c: BALB/c [Bruno 2005]

References:
[Bruno 2005] Bruno, K.; Voelkel, D.; Plaimauer, B.; Antoine, G.; Pable, S.; Motto, D.G.; Lemmerhirt, H.L.; Dorner, F.; Zimmermann, K.; Scheiflinger, F. Cloning, expression and functional characterization of the full-length murine ADAMTS13 (2005), J. Thromb. Haemost., 3, 1064-1073.
[Niiya 2006] Niiya, M.; Uemura, M.; Zheng, X.W.; Pollak, E.S.; Dockal, M.; Scheiflinger, F.; Wells, R.G.; Zheng, X.L. Increased ADAMTS-13 proteolytic activity in rat hepatic stellate cells upon activation in vitro and in vivo (2006), J. Thromb. Haemost., 4, 1063-1070.
[Chauhan 2008a] Chauhan, A.K.; Walsh, M.T.; Zhu, G.; Ginsburg, D.; Wagner, D.D.; Motto, D.G. The combined roles of ADAMTS13 and VWF in murine models of TTP, endotoxemia, and thrombosis (2008), Blood, 111, 3452-3457.
[Chung 2008] Chung, M.C.; Popova, T.G.; Jorgensen, S.C.; Dong, L.; Chandhoke, V.; Bailey, C.L.; Popov, S.G. Degradation of circulating von Willebrand factor and its regulator ADAMTS13 implicates secreted Bacillus anthracis metalloproteases in anthrax consumptive coagulopathy (2008), J. Biol. Chem., 283, 9531-9542.
[Chauhan 2008b] Chauhan, A.K.; Kisucka, J.; Brill, A.; Walsh, M.T.; Scheiflinger, F.; Wagner, D.D. ADAMTS13: a new link between thrombosis and inflammation (2008), J. Exp. Med., 205, 2065-2074.
[Laje 2009] Laje, P.; Shang, D.; Cao, W.; Niiya, M.; Endo, M.; Radu, A.; DeRogatis, N.; Scheiflinger, F.; Zoltick, P.W.; Flake, A.W.; Zheng, X.L. Correction of murine ADAMTS13 deficiency by hematopoietic progenitor cell-mediated gene therapy (2009), Blood, 113, 2172-2180.
[Banno 2009] Banno, F.; Chauhan, A.; Kokame, K.; Yang, J.; Miyata, S.; Wagner, D.; Miyata, T. The distal carboxyl-terminal domains of ADAMTS13 are required for regulation of in vivo thrombus formation (2009), Blood, 113, 5323-5329.
[Zhao 2009] Zhao, B.Q.; Chauhan, A.K.; Canault, M.; Patten, I.S.; Yang, J.J.; Dockal, M.; Scheiflinger, F.; Wagner, D.D. von Willebrand factor-cleaving protease ADAMTS13 reduces ischemic brain injury in experimental stroke (2009), Blood, 114, 3329-3334.
[Rayes 2010] Rayes, J.; Hollestelle, M.J.; Legendre, P.; Marx, I.; de Groot, P.G.; Christophe, O.D.; Lenting, P.J.; Denis, C.V. Mutation and ADAMTS13-dependent modulation of disease severity in a mouse model for von Willebrand disease type 2B (2010), Blood, 115, 4870-4877.
[Varadi 2009] Varadi, K.; Rottensteiner, H.; Vejda, S.; Weber, A.; Muchitsch, E.M.; Turecek, P.L.; Ehrlich, H.J.; Scheiflinger, F.; Schwarz, H.P. Species-dependent variability of ADAMTS13-mediated proteolysis of human recombinant von Willebrand factor (2009), J. Thromb. Haemost., 7, 1134-1142.
[Lerolle 2009] Lerolle, N.; Dunois-Larde, C.; Badirou, I.; Motto, D.G.; Hill, G.; Bruneval, P.; Diehl, J.L.; Denis, C.V.; Baruch, D. von Willebrand factor is a major determinant of ADAMTS-13 decrease during mouse sepsis induced by cecum ligation and puncture (2009), J. Thromb. Haemost., 7, 843-850.
[Hershko 2012] Hershko, K.; Simhadri, V.L.; Blaisdell, A.; Hunt, R.C.; Newell, J.; Tseng, S.C.; Hershko, A.Y.; Choi, J.W.; Sauna, Z.E.; Wu, A.; Bram, R.J.; Komar, A.A.; Kimchi-Sarfaty, C. Cyclosporin A impairs the secretion and activity of ADAMTS13 (a disintegrin and metalloprotease with thrombospondin type 1 repeat) (2012), J. Biol. Chem., 287, 44361-44371.